Gns (MGI:MGI:1922862)
Organism: Mus musculus
Type: Gene Ontology causal activity model

Annotated activities:
- Gns has sulfuric ester hydrolase activity [sequence orthology: PMID 15962010]
Other statements:
- Gns (located in lysosome) [direct assay: PMID 29514215]